Relations between molecules in a Homo sapiens pathway from INOH.
Pathway Commons derived these pairs by rule from the database's reactions. Any PMIDs belong to those reactions, and may not test the pair. Where INOH names a whole class, such as kinases, every member is listed, tested or not.

Each of lipoamide, dihydrolipoamide is consumed under control of DLD [PMID 15355973].
lipoamide is used to produce dihydrolipoamide [PMID 15355973].
dihydrolipoamide is used to produce lipoamide [PMID 15355973].
DLD controls production of dihydrolipoamide, lipoamide [PMID 15355973].

Genes (1): DLD
Small molecules (2): dihydrolipoamide; lipoamide

Pathway: NAD+ + Dihydro-lipoamide = NADH + Lipoamide ( Citrate cycle )